Operon: ywzH to dltE operon
Species: Bacillus subtilis 168
Database: SubtiWiki

Genes in order:
1. ywzH
2. dltA (BSU_38500): D-alanyl-D-alanine carrier protein ligase
3. dltB (BSU_38510): D-alanine transfer from DltC to undecaprenol-phosphate
4. dltC (BSU_38520): D-alanine carrier protein
5. dltD (BSU_38530): D-alanine transfer from undecaprenol-phosphate to the poly(glycerophosphate) chain
6. dltE (BSU_38540): D-alanine transfer from undecaprenol-phosphate to the poly(glycerophosphate) chain
